zgc:65811 (ZFIN:ZDB-GENE-040426-1428)
Organism: Danio rerio
Type: Gene Ontology causal activity model

Annotated activities:
- ZDB-GENE-040426-1428 acts causally upstream of or within response to steroid hormone [PMID 28265462]
- ZDB-GENE-040426-1428 has no recorded molecular function [GO_REF:0000015]